Reaction: 12,13-diacylphorbate 12-acylhydrolase
KEGG reaction R04119

Equation:
Phorbol 12,13-dibutanoate + H2O <=> Phorbol 13-butanoate + Butanoic acid

Compounds:
  H2O (C00001, H2O)
  Butanoic acid (C00246, C4H8O2)
  Phorbol 13-butanoate (C03019, C24H34O7)
  Phorbol 12,13-dibutanoate (C03634, C28H40O8)

Substrate-product pairs:
  Phorbol 13-butanoate / Phorbol 12,13-dibutanoate (RC00055)
  Butanoic acid / Phorbol 12,13-dibutanoate (RC00523)

Enzymes:
  phorbol-diester hydrolase (EC 3.1.1.51)

Cross-references:
  RHEA: 21319
